RXR and RAR heterodimerization with other nuclear receptor
Signed pathway graph from NCI-PID. Organism: Homo sapiens.
Genes (12): BCL2, FAM120B, MED1, NCOA1, NR4A1, RARS1, RPS6KB1, RXRA, TGFB1, TH, TNF, VDR

9cRA activates or gives rise to (+) RXRs/PPAR/9cRA/PGJ2/DNA
ATRA activates or gives rise to (+) SMRT (N-CoR2); RARs/THRs/DNA/Src-1
DNA activates or gives rise to (+) RXRs/PPAR/9cRA/PGJ2/DNA
VDR/VDR/Vit D3 is a complex of RARS, VDR/VDR/DNA, Vit D3, RXRs
RXRs/VDR/DNA/Vit D3 is a complex of RARS, VDR/VDR/DNA, Vit D3, RXRs
RXRs/RXRs/DNA/9cRA is a complex of 9cRA, RXRs/VDR/DNA/Vit D3
RARs/VDR/DNA/Vit D3 is a complex of RARS, VDR/VDR/DNA, Vit D3, RXRs
RARs/RARs/DNA/9cRA is a complex of ATRA, 9cRA, RARs/VDR/DNA/Vit D3
VDR/Vit D3/DNA is a complex of ATRA, RARs/VDR/DNA/Vit D3, 9cRA, RXRs/VDR/DNA/Vit D3
NCOA1 activates or gives rise to (+) SMRT (N-CoR2); RARs/THRs/DNA/Src-1
RXRs/LXRs/DNA/Oxysterols is a complex of DNA, 9cRA, Oxysterols, RXRs/LXRs/DNA
RXRs/LXRs/DNA/Oxysterols activates transcription of (+) TNF; ABC1; SREBP1c
RXRs/LXRs/DNA/Oxysterols promotes (+) cholesterol transport (process)
RXRs/LXRs/DNA/9cRA is a complex of DNA, 9cRA, Oxysterols, RXRs/LXRs/DNA
TH activates or gives rise to (+) SMRT (N-CoR2); RARs/THRs/DNA/Src-1
RXRs/NUR77 is a complex of 9cRA, NR4A1, RXRs
RXRs/NUR77/BCL2 is a complex of 9cRA, BCL2, RXRs/NUR77
PGJ2 activates or gives rise to (+) RXRs/PPAR/9cRA/PGJ2/DNA
RXR alpha/CCPG is a complex of FAM120B, RXRA
RXRs/FXR/9cRA/MED1 is a complex of Bile acids, MED1, 9cRA, RXRs/FXR
RXRs/PPAR activates or gives rise to (+) RXRs/PPAR/9cRA/PGJ2/DNA
RXRs/PPAR/9cRA/PGJ2/DNA inhibits (-) RPS6KB1
RPS6KB1 activates transcription of (+) TGFB1
RARs/THRs/DNA/SMRT is a complex of DNA, SMRT (N-CoR2), RARs/THRs
RARs/THRs/DNA/SMRT activates or gives rise to (+) SMRT (N-CoR2); RARs/THRs/DNA/Src-1